Ms4a4b: innate immunity interactions
Curated in InnateDB. Organism: Mus musculus.

Fos and Jun (AP-1 complex) bind to the Ms4a4b promoter (complex assembly; Fos DNA, Ms4a4b DNA). chromatin immunoprecipitation assay, T cell, PMID 22595231
Fos and Jun (AP-1 complex) bind to the Ms4a4b promoter (complex assembly; Fos DNA, Ms4a4b DNA). electrophoretic mobility supershift assay, T cell, PMID 22595231